Organism: Homo sapiens
Source: CORUM
Cell line: T47D cells
Purification: coimmunoprecipitation; chromatin immunoprecipitation assay; electrophoretic mobility shift assay
Reference: PMID 16331275

Subunits (4):
- RELA (RELA proto-oncogene, NF-kB subunit): Transcription factor p65
- ESR1 (estrogen receptor 1): Estrogen receptor
- BCL3 (BCL3 transcription coactivator): B-cell lymphoma 3 protein
- NCOA3 (nuclear receptor coactivator 3): Nuclear receptor coactivator 3

Complex: BCL3-ESR1-NCOA3-RELA complex
TNF-alpha enhances estrogen-induced cell proliferation of estrogen-dependent breast tumor cells through the BCL3-ESR1-NCOA3-RELA complex.
Functions: regulation of DNA-templated transcription; signaling; response to estradiol; cellular response to hormone stimulus; regulation of RNA biosynthetic process
Drugs: Using chromatin immunoprecipitation experiments, it was shown the estradiol (E2) increases the formation of the BCL3-ESR1-NCOA3-RELA complex (PMID: 16331275).
